One subsystem of Koduru2022 - Lactobacillus plantarum ATCC8014 (BioModels MODEL2210190006), a genome-scale metabolic model of Lactiplantibacillus plantarum: 13 reactions and 11 genes.

1. ATP phosphoribosyltransferase, EC 2.4.2.17
   ATP + 5-Phospho-alpha-D-ribose 1-diphosphate -> Diphosphate + 1-(5-Phosphoribosyl)-ATP  (cytoplasm)
   Genes: COBRAProtein117 [CS400_RS10800]

2. phosphoribosyl-ATP pyrophosphatase, EC 3.6.1.31
   H2O + 1-(5-Phosphoribosyl)-ATP -> H+ + Diphosphate + 1-(5-Phosphoribosyl)-AMP  (cytoplasm)
   Genes: COBRAProtein599 [CS400_RS10765]

3. phosphoribosyl-AMP cyclohydrolase, EC 3.5.4.19
   H2O + H+ + 1-(5-Phosphoribosyl)-AMP -> 1-(5-Phosphoribosyl)-5-[(5-phosphoribosylamino)methylideneamino]imidazole-4-carboxamide  (cytoplasm)
   Genes: COBRAProtein597 [CS400_RS10770]

4. 1-(5-phosphoribosyl)-5-[(5-phosphoribosylamino)methylideneamino)imidazole-4-carboxamide isomerase, EC 5.3.1.16
   1-(5-Phosphoribosyl)-5-[(5-phosphoribosylamino)methylideneamino]imidazole-4-carboxamide <-> 5-[(5-phospho-1-deoxyribulos-1-ylamino)methylideneamino]-1-(5-phosphoribosyl)imidazole-4-carboxamide  (cytoplasm)
   Genes: COBRAProtein603 [CS400_RS10780]

5. Imidazole-glycerol-3-phosphate synthase, EC 4.1.3.-, 2.4.2.-
   L-Glutamine + 5-[(5-phospho-1-deoxyribulos-1-ylamino)methylideneamino]-1-(5-phosphoribosyl)imidazole-4-carboxamide -> 5-Amino-1-(5-Phospho-D-ribosyl)imidazole-4-carboxamide + D-erythro-1-(Imidazol-4-yl)glycerol 3-phosphate + L-Glutamate + 2 H+  (cytoplasm)
   Genes: COBRAProtein394 [CS400_RS10775] and COBRAProtein395 [CS400_RS10785]

6. imidazoleglycerol-phosphate dehydratase, EC 4.2.1.19
   D-erythro-1-(Imidazol-4-yl)glycerol 3-phosphate + H+ -> H2O + 3-(Imidazol-4-yl)-2-oxopropyl phosphate  (cytoplasm)
   Genes: COBRAProtein379 [CS400_RS10790]

7. histidinol-phosphate transaminase, EC 2.6.1.9
   L-Glutamate + 3-(Imidazol-4-yl)-2-oxopropyl phosphate -> 2-Oxoglutarate + H+ + L-Histidinol phosphate  (cytoplasm)
   Genes: COBRAProtein391 [CS400_RS10760]

8. histidine transaminase, EC 2.6.1.38
   2-Oxoglutarate + L-Histidine <-> L-Glutamate + Imidazole pyruvate  (cytoplasm)

9. histidinol-phosphatase, EC 3.1.3.15
   H2O + L-Histidinol phosphate -> L-Histidinol + Phosphate  (cytoplasm)
   Genes: COBRAProtein380 [CS400_RS10810] or COBRAProtein379 [CS400_RS10790]

10. histidinol dehydrogenase, EC 1.1.1.23
   H2O + L-Histidinol + 2 NAD+ -> 3 H+ + L-Histidine + 2 NADH  (cytoplasm)
   Genes: COBRAProtein378 [CS400_RS10795]

11. histidine decarboxylase, EC 4.1.1.22
   H+ + L-Histidine -> CO2 + Histamine  (cytoplasm)

12. histide/histamine antiporter
   L-Histidine [cytoplasm] + Histamine [extracellular] <-> L-Histidine [extracellular] + Histamine [cytoplasm]

13. N Formimino L glutamate formiminohydrolase, EC 3.5.3.8
   N-Formimidoyl-L-glutamate + H2O -> Formamide + L-Glutamate  (cytoplasm)
   Genes: COBRAProtein78 [CS400_RS11400]

Subsystem: Histidine metabolism